3-O-{beta-D-galactosyl-(1->3)-[N-acetyl-beta-D-glucosaminyl-(1->6)]-N-acetyl-alpha-D-galactosaminyl}-L-seryl-[protein] + 3'-phosphoadenylyl sulfate = 3-O-{beta-D-galactosyl-(1->3)-[6-O-sulfo-N-acetyl-beta-D-glucosaminyl-(1->6)]-N-acetyl-alpha-D-galactosaminyl}-L-seryl-[protein] + adenosine 3',5'-bisphosphate + H(+)
Rhea reaction RHEA:67868

Left side:
- 3-O-{beta-D-galactosyl-(1->3)-[N-acetyl-beta-D-glucosaminyl-(1->6)]-N-acetyl-alpha-D-galactosaminyl}-L-seryl-[protein]: GENERIC:14419; reactive part O(3)-{beta-D-galactosyl-(1->3)-[N-acetyl-beta-D-glucosaminyl-(1->6)]-N-acetyl-alpha-D-galactosaminyl}-L-serine residue (CHEBI:139605)
- 3'-phosphoadenylyl sulfate [3'-phosphonato-5'-adenylyl sulfate(4−)]: CHEBI:58339; formula C10H11N5O13P2S, charge -4; SMILES Nc1ncnc2c1ncn2[C@@H]1O[C@H](COP(=O)([O-])OS(=O)(=O)[O-])[C@@H](OP(=O)([O-])[O-])[C@H]1O
Right side:
- 3-O-{beta-D-galactosyl-(1->3)-[6-O-sulfo-N-acetyl-beta-D-glucosaminyl-(1->6)]-N-acetyl-alpha-D-galactosaminyl}-L-seryl-[protein]: GENERIC:17367; reactive part O(3)-{beta-D-galactosyl-(1->3)-[6-O-sulfo-N-acetyl-beta-D-glucosaminyl-(1->6)]-N-acetyl-alpha-D-galactosaminyl}-L-serine residue (CHEBI:176494)
- adenosine 3',5'-bisphosphate [adenosine 3',5'-bismonophosphate(4−)]: CHEBI:58343; formula C10H11N5O10P2, charge -4; SMILES Nc1ncnc2c1ncn2[C@@H]1O[C@H](COP(=O)([O-])[O-])[C@@H](OP(=O)([O-])[O-])[C@H]1O
- H(+) [hydron]: CHEBI:15378; formula H, charge 1; SMILES [H+]
Reaction SMILES (left to right): *N[C@@H](CO[C@H]1O[C@H](CO[C@]2([H])O[C@H](CO)[C@@H](O)[C@H](O)[C@H]2NC(C)=O)[C@H](O)[C@H](O[C@@H]2O[C@H](CO)[C@H](O)[C@H](O)[C@H]2O)[C@H]1NC(C)=O)C(*)=O.NC1=NC=NC2=C1N=CN2[C@@H]1O[C@H](COP(=O)([O-])OS(=O)(=O)[O-])[C@@H](OP(=O)([O-])[O-])[C@H]1O>>*N[C@@H](CO[C@H]1O[C@H](CO[C@]2([H])O[C@H](COS(=O)(=O)[O-])[C@@H](O)[C@H](O)[C@H]2NC(C)=O)[C@H](O)[C@H](O[C@@H]2O[C@H](CO)[C@H](O)[C@H](O)[C@H]2O)[C@H]1NC(C)=O)C(*)=O.NC1=NC=NC2=C1N=CN2[C@@H]1O[C@H](COP(=O)([O-])[O-])[C@@H](OP(=O)([O-])[O-])[C@H]1O.[H+]
Status: approved, chemically balanced.

Enzymes curated in Swiss-Prot (4 proteins, 2 organisms):
- Homo sapiens (Human): CHST4, Carbohydrate sulfotransferase 4 (Q8NCG5; physiological direction left-to-right; experimental; PMID:10330415, PMID:11439191, PMID:11726653, PMID:12107080); CHST2, Carbohydrate sulfotransferase 2 (Q9Y4C5; physiological direction left-to-right; experimental; PMID:11726653)
- Mus musculus (Mouse): Chst2, Carbohydrate sulfotransferase 2 (Q80WV3; physiological direction left-to-right; experimental; PMID:16227985); Chst4, Carbohydrate sulfotransferase 4 (Q9R1I1; physiological direction left-to-right; experimental; PMID:10435581, PMID:16227985)

Literature: PMID:16227985, PMID:12107080, PMID:11439191
